MNXR169992: reaction in the MetaNetX namespace

Reaction: reduced [NADPH--hemoprotein reductase] + O2 + N-(5Z,8Z,11Z,14Z-eicosatetraenoyl)-ethanolamine = oxidized [NADPH--hemoprotein reductase] + N-(11,12-epoxy-5Z,8Z,14Z-eicosatrienoyl)-ethanolamine + H2O
Not balanced or not checked.
Compounds:
- reduced [NADPH--hemoprotein reductase] (MNXM1090405; rheaG:11964)
- O2 (MNXM735438; chebi:15379), O2, charge 0, SMILES O=O
- N-(5Z,8Z,11Z,14Z-eicosatetraenoyl)-ethanolamine (MNXM737355; chebi:2700), C22H37NO2, charge 0, SMILES CCCCC/C=C\C/C=C\C/C=C\C/C=C\CCCC(=O)NCCO
- oxidized [NADPH--hemoprotein reductase] (MNXM1090406; rheaG:11965)
- N-(11,12-epoxy-5Z,8Z,14Z-eicosatrienoyl)-ethanolamine (MNXM31957; chebi:136990), C22H37NO3, charge 0, SMILES CCCCC/C=C\CC1OC1C/C=C\C/C=C\CCCC(=O)NCCO
- H2O (WATER; mnx:WATER), H2O, charge 0, SMILES [H]O[H]

The same reaction in each source database:
- Rhea 53144: N-(5Z,8Z,11Z,14Z-eicosatetraenoyl)-ethanolamine + reduced [NADPH--hemoprotein reductase] + O2 = N-(11,12-epoxy-5Z,8Z,14Z-eicosatrienoyl)-ethanolamine + oxidized [NADPH--hemoprotein reductase] + H2O + H(+)
